Organism: Prochlorococcus marinus (strain MIT 9312)

Sub-pathway: 1,4-dihydroxy-2-naphthoate from chorismate
Step 2 of 7: 2-succinyl-5-enolpyruvyl-6-hydroxy-3-cyclohexene-1-carboxylate synthase, gene menD (PMT9312_0607), UniProt Q31BS7, EC 2.2.1.9
  isochorismate + 2-oxoglutarate + H(+) = 5-enolpyruvoyl-6-hydroxy-2-succinyl-cyclohex-3-ene-1-carboxylate + CO2 [RHEA:25593]
  Cofactors: Mg(2+), Mn(2+), thiamine diphosphate
  Evidence for the pathway: by sequence model
Step 7 of 7: 1,4-dihydroxy-2-naphthoyl-CoA hydrolase, gene PMT9312_0175, UniProt Q31D08, EC 3.1.2.28
  1,4-dihydroxy-2-naphthoyl-CoA + H2O = 1,4-dihydroxy-2-naphthoate + CoA + H(+) [RHEA:26309]
  Function: Catalyzes the hydrolysis of 1,4-dihydroxy-2-naphthoyl-CoA (DHNA-CoA) to 1,4-dihydroxy-2-naphthoate (DHNA), a reaction involved in phylloquinone (vitamin K1) biosynthesis.
  Evidence for the pathway: by sequence model

Pathway: 1,4-dihydroxy-2-naphthoate biosynthesis (quinol/quinone metabolism) in Prochlorococcus marinus (strain MIT 9312).
